Organism: Homo sapiens

Regulation collected from pathway and interaction resources:
- E2F4 (Transcription factor E2F4) regulates transcription of [this gene product] [HTRIdb; PMID 17531812]

Intercellular roles and location: intracellular, transmembrane

Target: SUN3
Identifier: Q8TAQ9
Protein name: SUN domain-containing protein 3